MNXR99400: Fatty acid synthase n C161

Reaction: malonyl-CoA + 4 H(+) + tetradecanoate + O2 + 3 NADPH = (9Z)-hexadecenoate + CO2 + 3 NADP(+) + CoA + 3 H2O
Mass and charge balanced.
Compounds:
- malonyl-CoA (MNXM1106093; chebi:57384), C24H33N7O19P3S, charge -5, SMILES CC(C)(COP(=O)([O-])OP(=O)([O-])OC[C@H]1O[C@@H](N2C=NC3=C2N=CN=C3N)[C@H](O)[C@@H]1OP(=O)([O-])[O-])[C@@H](O)C(=O)NCCC(=O)NCCSC(=O)CC(=O)[O-]
- H(+) (MNXM1; mnx:PROTON), H, charge 1, SMILES [H+]
- tetradecanoate (MNXM314; chebi:30807), C14H27O2, charge -1, SMILES CCCCCCCCCCCCCC(=O)[O-]
- O2 (MNXM735438; chebi:15379), O2, charge 0, SMILES O=O
- NADPH (MNXM738702; chebi:57783), C21H26N7O17P3, charge -4, SMILES NC(=O)C1=CN([C@@H]2O[C@H](COP(=O)([O-])OP(=O)([O-])OC[C@H]3O[C@@H](N4C=NC5=C4N=CN=C5N)[C@H](OP(=O)([O-])[O-])[C@@H]3O)[C@@H](O)[C@H]2O)C=CC1
- (9Z)-hexadecenoate (MNXM1107900; chebi:32372), C16H29O2, charge -1, SMILES CCCCCC/C=C\CCCCCCCC(=O)[O-]
- CO2 (MNXM13; chebi:16526), CO2, charge 0, SMILES O=C=O
- NADP(+) (MNXM5; chebi:58349), C21H25N7O17P3, charge -3, SMILES NC(=O)C1=CC=C[N+]([C@@H]2O[C@H](COP(=O)([O-])OP(=O)([O-])OC[C@H]3O[C@@H](N4C=NC5=C4N=CN=C5N)[C@H](OP(=O)([O-])[O-])[C@@H]3O)[C@@H](O)[C@H]2O)=C1
- CoA (MNXM727276; chebi:57287), C21H32N7O16P3S, charge -4, SMILES CC(C)(COP(=O)([O-])OP(=O)([O-])OC[C@H]1O[C@@H](N2C=NC3=C2N=CN=C3N)[C@H](O)[C@@H]1OP(=O)([O-])[O-])[C@@H](O)C(=O)NCCC(=O)NCCS
- H2O (WATER; mnx:WATER), H2O, charge 0, SMILES [H]O[H]

The same reaction in each source database:
- BiGG FAS161 (Fatty acid synthase n C161): CO2 CO2 + Coenzyme A + 3 H2O H2O + Hexadecenoate (n-C16:1) + 3 Nicotinamide adenine dinucleotide phosphate = 4 H+ + Malonyl CoA C24H33N7O19P3S + 3 Nicotinamide adenine dinucleotide phosphate - reduced + O2 O2 + Tetradecanoate (n-C14:0)
